Cell type: Ovule primordia, ovule primordia
Species: Arabidopsis thaliana
Database: GreenCells
Tissue: ovule primordia

Markers from single-cell data (lncRNA) (14):
- STRG.5095
- STRG.14149
- STRG.5933
- STRG.10968
- AT3G06355 (ncRNA)
- AT2G04435 (ncRNA)
- AT1G25098 (ncRNA)
- STRG.17604
- AT1G05163 (ncRNA)
- STRG.305
- STRG.6085
- STRG.23251
- STRG.10034
- STRG.7041
